Curated chemical-gene interactions, Comparative Toxicogenomics Database
Organism: Mus musculus

Interactions in context:
- NPC1 affects the localization of the compound (PMID 12183525)

Effects on cell and tissue processes:
- [2,4,5,2',4',5'-hexachlorobiphenyl affects ganglioside metabolic process] which results in decreased abundance of the compound, in Embryo, Mammalian, Neural Stem Cells, Cell Line (PMID 34627992)

Compound: G(M1) Ganglioside (MeSH D005677)
